MNXR204861: reaction in the MetaNetX namespace

Reaction: (3R,5S)-fluvastatin (MNXM1368308) [side 1] + H(+) (MNXM1) [side 2] + ADP (MNXM40333) [side 2] + phosphate (MNXM9) [side 2] = (3R,5S)-fluvastatin (MNXM1368308) [side 2] + ATP (MNXM3) [side 2] + H2O (WATER) [side 2]
Mass and charge balanced. Transport between compartments.

The same reaction in each source database:
- VMH FVSteb: Water [cytosol] + ATP [cytosol] + fluvastatin [cytosol] => h [cytosol] + ADP [cytosol] + hydrogenphosphate [cytosol] + fluvastatin [extracellular]
